RHEA:15857: 20alpha-hydroxysteroid dehydrogenase

Enzyme classification: EC 1.1.1.149, 20alpha-hydroxysteroid dehydrogenase
Equation: (17R,20S)-17,20-dihydroxypregn-4-en-3-one + NADP(+) = 17alpha-hydroxyprogesterone + NADPH + H(+)
Left side:
- (17R,20S)-17,20-dihydroxypregn-4-en-3-one [(20S)-17,20-dihydroxypregn-4-en-3-one]: CHEBI:16418; formula C21H32O3, charge 0; SMILES C[C@H](O)[C@@]1(O)CC[C@H]2[C@@H]3CCC4=CC(=O)CC[C@]4(C)[C@H]3CC[C@@]21C
- NADP(+) [NADP(3−)]: CHEBI:58349; formula C21H25N7O17P3, charge -3; SMILES NC(=O)c1ccc[n+]([C@@H]2O[C@H](COP(=O)([O-])OP(=O)([O-])OC[C@H]3O[C@@H](n4cnc5c(N)ncnc54)[C@H](OP(=O)([O-])[O-])[C@@H]3O)[C@@H](O)[C@H]2O)c1
Right side:
- 17alpha-hydroxyprogesterone [17α-hydroxyprogesterone]: CHEBI:17252; formula C21H30O3, charge 0; SMILES CC(=O)[C@@]1(O)CC[C@H]2[C@@H]3CCC4=CC(=O)CC[C@]4(C)[C@H]3CC[C@@]21C
- NADPH [NADPH(4−)]: CHEBI:57783; formula C21H26N7O17P3, charge -4; SMILES NC(=O)C1=CN([C@@H]2O[C@H](COP(=O)([O-])OP(=O)([O-])OC[C@H]3O[C@@H](n4cnc5c(N)ncnc54)[C@H](OP(=O)([O-])[O-])[C@@H]3O)[C@@H](O)[C@H]2O)C=CC1
- H(+) [hydron]: CHEBI:15378; formula H, charge 1; SMILES [H+]
Reaction SMILES (left to right): [H][C@@]12CCC3=CC(=O)CC[C@]3(C)[C@@]1([H])CC[C@@]1(C)[C@@]2([H])CC[C@]1(O)[C@H](C)O.NC(=O)C1=CC=C[N+]([C@@H]2O[C@H](COP(=O)([O-])OP(=O)([O-])OC[C@H]3O[C@@H](N4C=NC5=C4N=CN=C5N)[C@H](OP(=O)([O-])[O-])[C@@H]3O)[C@@H](O)[C@H]2O)=C1>>[H][C@@]12CCC3=CC(=O)CC[C@]3(C)[C@@]1([H])CC[C@@]1(C)[C@@]2([H])CC[C@]1(O)C(C)=O.NC(=O)C1=CN([C@@H]2O[C@H](COP(=O)([O-])OP(=O)([O-])OC[C@H]3O[C@@H](N4C=NC5=C4N=CN=C5N)[C@H](OP(=O)([O-])[O-])[C@@H]3O)[C@@H](O)[C@H]2O)C=CC1.[H+]
Status: approved, chemically balanced.
Gene Ontology function: GO:0047006 17-alpha,20-alpha-dihydroxypregn-4-en-3-one dehydrogenase [NAD(P)+] activity
Cross-references: MetaCyc 1.1.1.149-RXN; KEGG R03325
Specific form of: a secondary alcohol + NADP(+) = a ketone + NADPH + H(+) (RHEA:19257)

Enzymes curated in Swiss-Prot (8 proteins, 8 organisms):
- Homo sapiens (Human): AKR1C1, Aldo-keto reductase family 1 member C1 (Q04828; physiological direction right-to-left; curator inference; PMID:11013348)
- Macaca fascicularis (Crab-eating macaque) (Cynomolgus monkey): AKR1C1, Aldo-keto reductase family 1 member C1 (Q95JH7; physiological direction right-to-left; by similarity)
- Macaca fuscata fuscata (Japanese macaque): AKR1C1, Aldo-keto reductase family 1 member C1 (Q95JH6; physiological direction right-to-left; by similarity)
- Mus musculus (Mouse): Akr1c18, Aldo-keto reductase family 1 member C18 (Q8K023)
- Oryctolagus cuniculus (Rabbit): AKR1C5, Prostaglandin-E(2) 9-reductase (P80508)
- Pongo abelii (Sumatran orangutan) (Pongo pygmaeus abelii): AKR1C1, Aldo-keto reductase family 1 member C1 (Q5REQ0; physiological direction right-to-left; by similarity)
- Rattus norvegicus (Rat): Akr1c18, Aldo-keto reductase family 1 member C18 (P51652)
- Tetrahymena pyriformis: 20-alpha-hydroxysteroid dehydrogenase (P35430)

Literature: PMID:8573067, PMID:6935192, PMID:11013348, PMID:4382486
